Pathway figure: Model of CD28 signaling pathways initiated by the distal and proximal motifs
Paper: Targeted Knock-In Mice Expressing Mutations of CD28 Reveal an Essential Pathway for Costimulation . Lindzy F. Dodson, et al. Mol Cell Biol. 2009 Jul;29(13):3710-3721. PMC2698768, F9
Text mining of the figure suggests these Homo sapiens genes: CD28, PDK1, GSK3B
Text mining of the figure suggests these Mus musculus genes: Cd28, Pdk1, Gsk3b

Caption: Model of CD28 signaling pathways initiated by the distal and proximal motifs. Pathways mediated by the proximal tyrosine motif are initiated by the binding of the p85 subunit of PI3-kinase, leading to S473 phosphorylation of PKB/AKT, which can activate gene transcription through NF-κB. Additionally, the distal proline motif activates Lck, which in turn results in tyrosine phosphorylation of PDK1. PDK1 can then phosphorylate PKB on T308 as well as PKCθ on T538. Phosphorylation of GSK3β is also dependent on the distal proline motif, perhaps through PKCθ. Both PKCθ phosphorylation and GSKβ phosphorylation lead to increased gene transcription through NF-κB, NFAT, and AP-1. The critical, nonredundant signaling pathway is primarily provided by the distal proline motif, in that mutation of the proximal tyrosine motif does not functionally impair T-cell responses, whereas mutation of the proline severely impairs CD28 function.
